Regulon: lysG regulon
Organism: Corynebacterium glutamicum ATCC 13032
Source: Abasy Atlas
Regulator gene: cg1425

Activated targets (1):
- lysE (cg1424), lysine efflux permease: strong evidence

Repressed targets (1):
- lysG (cg1425), chromosome replication initiation inhibitor protein: weak evidence
